Pathway figure: Proposed enzymatic reactions in the 4-HPA degradation pathway
Paper: Discovery and biochemical characterization of enzymes completing the 4-hydroxyphenylacetate pathway in Acinetobacter baumannii TH. Wachirawit Chinantuya, et al. J Biol Chem. 2025 Dec;301(12). PMC12718150, F1

Caption: The proposed enzymatic reactions in the 4-HPA degradation pathway. The enzymes in the first-two step (two-component HPAH and 3,4-DHPAO) and last-two step (HKHDA and SSADH) were extensively studied in structure and function (gray arrow), while the enzymes in the middle of this pathway are characterized in this study (blue arrow)
